# citB regulon

Organism: Corynebacterium glutamicum ATCC 13032
Source: Abasy Atlas

Activated targets (4):
- cg0088, citrate transporter: strong evidence
- cg3126, hypothetical protein: strong evidence
- cg3127, hypothetical protein: strong evidence
- cg3125: strong evidence

Regulator gene: cg0090
